MNXR130767: glucuronosyltransferase

Reaction: UDP (MNXM1102128) + 3'-Azido-3'-deoxythymidine beta-D-glucuronide (MNXM166043) = UDP-alpha-D-glucuronate (MNXM1104890) + zidovudine (MNXM89353)
Not balanced or not checked.
Compounds:
- UDP (MNXM1102128; chebi:58223), C9H11N2O12P2, charge -3, SMILES O=C1C=CN([C@@H]2O[C@H](COP(=O)([O-])OP(=O)([O-])[O-])[C@@H](O)[C@H]2O)C(=O)N1
- 3'-Azido-3'-deoxythymidine beta-D-glucuronide (MNXM166043; sabiorkM:26952)
- UDP-alpha-D-glucuronate (MNXM1104890; chebi:58052), C15H19N2O18P2, charge -3, SMILES O=C1C=CN([C@@H]2O[C@H](COP(=O)([O-])OP(=O)([O-])O[C@H]3O[C@H](C(=O)[O-])[C@@H](O)[C@H](O)[C@H]3O)[C@@H](O)[C@H]2O)C(=O)N1
- zidovudine (MNXM89353; chebi:10110), C10H13N5O4, charge 0, SMILES CC1=CN([C@H]2C[C@H](N=[N+]=[N-])[C@@H](CO)O2)C(=O)NC1=O
EC numbers: 2.4.1.17 (glucuronosyltransferase)

The same reaction in each source database:
- SABIO-RK 11753: UDPglucuronate + Zidovudine = UDP + 3'-Azido-3'-deoxythymidine beta-D-glucuronide
